MNXR120625: reaction in the MetaNetX namespace

Reaction: isopenicillin N + H2O = L-2-aminoadipate + 6-aminopenicillanate
Mass and charge balanced.

The same reaction in each source database:
- MetaCyc RXN-17061: isopenicillin N + H2O => 6-aminopenicillanate + L-2-aminoadipate
- ModelSEED rxn47314: H2O + Isopenicillin N = L-2-Aminoadipate + 6-Aminopenicillanate
